Peptidoglycan biosynthesis in Leuconostoc citreum (strain KM20)

Class: Cell wall biogenesis

Member: D-alanine--D-alanine ligase, gene ddl (LCK_00212), UniProt B1MWZ3, EC 6.3.2.4
  2 D-alanine + ATP = D-alanyl-D-alanine + ADP + phosphate + H(+) [RHEA:11224]
  Cofactors: Mg(2+), Mn(2+)
  Location: Cytoplasm
  Evidence for the pathway: by sequence model
Member: Phospho-N-acetylmuramoyl-pentapeptide-transferase, gene mraY (LCK_00527), UniProt B1MXV8, EC 2.7.8.13
  UDP-N-acetyl-alpha-D-muramoyl-L-alanyl-gamma-D-glutamyl-L-lysyl-D-alanyl-D-alanine + di-trans,octa-cis-undecaprenyl phosphate = Mur2Ac(oyl-L-Ala-gamma-D-Glu-L-Lys-D-Ala-D-Ala)-di-trans,octa-cis-undecaprenyl diphosphate + UMP [RHEA:21920]
  Cofactors: Mg(2+)
  Location: Cell membrane; Multi-pass membrane protein
  Function: Catalyzes the initial step of the lipid cycle reactions in the biosynthesis of the cell wall peptidoglycan: transfers peptidoglycan precursor phospho-MurNAc-pentapeptide from UDP-MurNAc-pentapeptide onto the lipid carrier undecaprenyl phosphate, yielding undecaprenyl-pyrophosphoryl-MurNAc-pentapeptide, known as lipid I.
  Evidence for the pathway: by sequence model
Member: UDP-N-acetylmuramate--L-alanine ligase, gene murC (LCK_01129), UniProt B1MZK4, EC 6.3.2.8
  UDP-N-acetyl-alpha-D-muramate + L-alanine + ATP = UDP-N-acetyl-alpha-D-muramoyl-L-alanine + ADP + phosphate + H(+) [RHEA:23372]
  Location: Cytoplasm
  Function: Cell wall formation.
  Evidence for the pathway: by sequence model
Member: UDP-N-acetylmuramoylalanine--D-glutamate ligase, gene murD (LCK_00528), UniProt B1MXV9, EC 6.3.2.9
  UDP-N-acetyl-alpha-D-muramoyl-L-alanine + D-glutamate + ATP = UDP-N-acetyl-alpha-D-muramoyl-L-alanyl-D-glutamate + ADP + phosphate + H(+) [RHEA:16429]
  Location: Cytoplasm
  Function: Cell wall formation. Catalyzes the addition of glutamate to the nucleotide precursor UDP-N-acetylmuramoyl-L-alanine (UMA).
  Evidence for the pathway: by sequence model
Member: UDP-N-acetylglucosamine--N-acetylmuramyl-(pentapeptide) pyrophosphoryl-undecaprenol N-acetylglucosamine transferase, gene murG (LCK_00529), UniProt B1MXW0, EC 2.4.1.227
  Mur2Ac(oyl-L-Ala-gamma-D-Glu-L-Lys-D-Ala-D-Ala)-di-trans,octa-cis-undecaprenyl diphosphate + UDP-N-acetyl-alpha-D-glucosamine = beta-D-GlcNAc-(1->4)-Mur2Ac(oyl-L-Ala-gamma-D-Glu-L-Lys-D-Ala-D-Ala)-di-trans,octa-cis-undecaprenyl diphosphate + UDP + H(+) [RHEA:23192]
  Location: Cell membrane; Peripheral membrane protein; Cytoplasmic side
  Function: Cell wall formation. Catalyzes the transfer of a GlcNAc subunit on undecaprenyl-pyrophosphoryl-MurNAc-pentapeptide (lipid intermediate I) to form undecaprenyl-pyrophosphoryl-MurNAc-(pentapeptide)GlcNAc (lipid intermediate II).
  Evidence for the pathway: by sequence model
